A compound

## Properties
- Formula: C15H18O8
- Exact mass: 326.1002
- Mol weight: 326.30

## Reactions
- UDP-glucose + trans-2-Hydroxycinnamate <=> UDP + this compound (R03710, EC 2.4.1.114)
- this compound <=> cis-beta-D-Glucosyl-2-hydroxycinnamate (R04686, EC 5.2.1.-)

## Pathways
- Biosynthesis of various plant secondary metabolites (map00999)
- Biosynthesis of secondary metabolites (map01110)

## Classification
- Phytochemical compounds > Phenylpropanoids > Monolignols > Others

This compound is trans-beta-D-Glucosyl-2-hydroxycinnamate.
KEGG compound C05158
Also called: beta-D-Glucosyl-2-coumarate

## Cross-references
- PubChem: 7575
- ChEBI: 17531
- NIKKAJI: J7.037H
